OptFlux repository model iVS941: Glycolysis / Gluconeogenesis
Organism: Methanosarcina acetivorans C2A
17 reactions and 25 genes.
The model file names no subsystems; reactions are grouped by the subsystem or pathway that their identifiers have in BiGG, VMH, KEGG or MetaCyc, so a group may be only a fragment of its pathway.

1. alcohol dehydrogenase ethanol NADP, EC 1.1.1.1, 1.1.1.184, 1.1.1.2
   Ethanol + NADP+ ⇌ Acetaldehyde + H + Nicotinamide adenine dinucleotide phosphate reduced  (cytosol)
   Genes: MA_RS09910 or MA_RS02120 or MA_RS13700

2. Diphosphoglycerate phosphatase
   2 3 Disphospho D glycerate + H2O → 3 Phospho D glycerate + Phosphate  (cytosol)

3. phosphoglycerate kinase, EC 2.7.2.3
   3 Phospho D glycerate + ATP ⇌ 3 Phospho D glyceroyl phosphate + ADP  (cytosol)
   Genes: MA_RS13920 or MA_RS18740

4. acylphosphatase, EC 3.6.1.7
   3 Phospho D glyceroyl phosphate + H2O → 3 Phospho D glycerate + H + Phosphate  (cytosol)
   Genes: MA_RS17570

5. phosphoglycerate mutase, EC 5.4.2.1, 5.4.2.11, 5.4.2.12
   D Glycerate 2 phosphate ⇌ 3 Phospho D glycerate  (cytosol)
   Genes: gpmI or gpmI or MA_RS17560

6. 2 3 bisphospho D glycerate 2 phosphohydrolase
   2 3 Bisphospho D glycerate + H2O ⇌ 3 Phospho D glycerate + Phosphate  (cytosol)
   Genes: MA_RS12455

7. glyceraldehyde 3 phosphate dehydrogenase, EC 1.2.1.12, 1.2.1.59
   Glyceraldehyde 3 phosphate + NAD+ + Phosphate ⇌ 3 Phospho D glyceroyl phosphate + H + Nicotinamide adenine dinucleotide reduced  (cytosol)
   Genes: MA_RS05325 or MA_RS17460

8. enolase, EC 4.2.1.11
   D Glycerate 2 phosphate ⇌ H2O + Phosphoenolpyruvate  (cytosol)
   Genes: eno

9. pyruvate kinase, EC 2.7.1.40
   ADP + H + Phosphoenolpyruvate → ATP + Pyruvate  (cytosol)
   Genes: pyk

10. L lactate dehydrogenase, EC 1.1.1.27
   L Lactate + NAD+ ⇌ H + Nicotinamide adenine dinucleotide reduced + Pyruvate  (cytosol)

11. phosphoenolpyruvate synthase, EC 2.7.9.2
   ATP + H2O + Pyruvate → AMP + 2 H + Phosphoenolpyruvate + Phosphate  (cytosol)
   Genes: MA_RS12785 or ppsA or ppsA or MA_RS12785 or ppsA or ppsA or MA_RS12785 or ppsA or ppsA

12. fructose bisphosphate aldolase, EC 4.1.2.13
   D Fructose 1 6 bisphosphate ⇌ Dihydroxyacetone phosphate + Glyceraldehyde 3 phosphate  (cytosol)
   Genes: MA_RS13900 or MA_RS20300 or MA_RS02300 or MA_RS23960

13. triose phosphate isomerase, EC 5.3.1.1
   Dihydroxyacetone phosphate ⇌ Glyceraldehyde 3 phosphate  (cytosol)
   Genes: tpiA

14. fructose bisphosphatase, EC 3.1.3.11
   D Fructose 1 6 bisphosphate + H2O → D Fructose 6 phosphate + Phosphate  (cytosol)
   Genes: glpX

15. glucose 6 phosphate isomerase, EC 5.3.1.9
   D Glucose 6 phosphate ⇌ D Fructose 6 phosphate  (cytosol)
   Genes: MA_RS04275

16. glycogen phosphorylase
   glycogen + Phosphate → D Glucose 1 phosphate  (cytosol)
   Genes: glgX or glgX or glgP or glgP

17. cetate CoA ligase ADP forming
   ATP + Acetate + CoA ⇌ ADP + Acetyl CoA + Phosphate  (cytosol)
   Genes: MA_RS18790

Genes: MA_RS17570, MA_RS09910, MA_RS02120, MA_RS13700, eno, MA_RS13900, MA_RS20300, MA_RS02300, MA_RS23960, glpX, MA_RS05325, MA_RS17460, glgX, glgP, MA_RS04275, MA_RS13920, MA_RS18740, gpmI, MA_RS17560, MA_RS12785, ppsA, pyk, MA_RS18790, MA_RS12455, tpiA